acetylthiocholine iodide
organism not stated, Comparative Toxicogenomics Database, MeSH C543539

Interactions in context:
- ACHE protein results in increased hydrolysis of acetylthiocholine iodide (PMID 20466535)
- Dichlorvos inhibits the reaction [ACHE protein results in increased hydrolysis of acetylthiocholine iodide] (PMID 20466535)
- dimethoxon inhibits the reaction [ACHE protein results in increased hydrolysis of acetylthiocholine iodide] (PMID 20466535)
- phoxim inhibits the reaction [ACHE protein results in increased hydrolysis of acetylthiocholine iodide] (PMID 20466535)
- Trichlorfon inhibits the reaction [ACHE protein results in increased hydrolysis of acetylthiocholine iodide] (PMID 20466535)
